Norepinephrine
Gallus gallus, Comparative Toxicogenomics Database, MeSH D009638

Norepinephrine results in decreased expression of protein:
- ADRB1, ADRB2 (PMID 11392464)

Norepinephrine results in decreased expression of mRNA:
- ADRB1 (PMID 11392464)
